MNXR166744: reaction in the MetaNetX namespace

Reaction: reduced [NADPH--hemoprotein reductase] (MNXM1090405) + 9beta-pimara-7,15-dien-19-ol (MNXM2961) + O2 (MNXM735438) = oxidized [NADPH--hemoprotein reductase] (MNXM1090406) + 9beta-pimara-7,15-dien-19-al (MNXM2959) + 2 H2O (WATER)
Not balanced or not checked.
Compounds:
- reduced [NADPH--hemoprotein reductase] (MNXM1090405; rheaG:11964)
- 9beta-pimara-7,15-dien-19-ol (MNXM2961; chebi:63656), C20H32O, charge 0, SMILES C=C[C@]1(C)CC[C@@H]2C(=CC[C@H]3[C@@](C)(CO)CCC[C@]23C)C1
- O2 (MNXM735438; chebi:15379), O2, charge 0, SMILES O=O
- oxidized [NADPH--hemoprotein reductase] (MNXM1090406; rheaG:11965)
- 9beta-pimara-7,15-dien-19-al (MNXM2959; chebi:63658), C20H30O, charge 0, SMILES C=C[C@]1(C)CC[C@@H]2C(=CC[C@@H]3[C@]2(C)CCC[C@]3(C)C=O)C1
- H2O (WATER; mnx:WATER), H2O, charge 0, SMILES [H]O[H]

The same reaction in each source database:
- Rhea 31959: 9beta-pimara-7,15-dien-19-ol + reduced [NADPH--hemoprotein reductase] + O2 = 9beta-pimara-7,15-dien-19-al + oxidized [NADPH--hemoprotein reductase] + 2 H2O + H(+)
